sulf1 (ZFIN:ZDB-GENE-030131-9242)
GO-CAM causal activity model. Organism: Danio rerio.

Annotated activities:
- sulf1 acts causally upstream of or within vasculature development [mutant phenotype: PMID 23959107]
- sulf1 acts causally upstream of or within somitogenesis [mutant phenotype: PMID 23583585]
- sulf1 acts causally upstream of or within neuromast deposition [mutant phenotype: PMID 23583585]
- sulf1 acts causally upstream of or within vasculogenesis [mutant phenotype: PMID 23959107]
- sulf1 acts causally upstream of or within regulation of developmental pigmentation [mutant phenotype: PMID 23583585]
- sulf1 acts causally upstream of or within regulation of myotome development [mutant phenotype: PMID 23583585]
- sulf1 acts causally upstream of or within blood circulation [mutant phenotype: PMID 23959107]
- sulf1 acts causally upstream of or within smoothened signaling pathway (part of spinal cord dorsal/ventral patterning) [mutant phenotype: PMID 24595292]